MNXR99820: Beta-N-acetylglucosaminylglycopeptide beta-1,4-galactosyltransferase, Golgi

Reaction: UDP (MNXM1102128) + Keratan sulfate I biosynthesis, precursor 9 (MNXM11980) = UDP-alpha-D-galactose (MNXM1104754) + Keratan sulfate I biosynthesis, precursor 8 (MNXM11979)
Not balanced or not checked.

The same reaction in each source database:
- BiGG G14T8g (Beta-N-acetylglucosaminylglycopeptide beta-1,4-galactosyltransferase, Golgi): H+ + Keratan sulfate I biosynthesis, precursor 9 + UDP C9H11N2O12P2 = UDPgalactose + Keratan sulfate I biosynthesis, precursor 8
